Pathway: glycogen biosynthesis
Organism: Klebsiella pneumoniae subsp. pneumoniae (strain ATCC 700721 / MGH 78578)

Class: Glycan biosynthesis

Member: Glycogen synthase, gene glgA (KPN78578_37580), UniProt A6TF48, EC 2.4.1.21
  [(1->4)-alpha-D-glucosyl](n) + ADP-alpha-D-glucose = [(1->4)-alpha-D-glucosyl](n+1) + ADP + H(+) [RHEA:18189]
  Evidence for the pathway: by sequence model
Member: 1,4-alpha-glucan branching enzyme GlgB, gene glgB (KPN78578_37610), UniProt A6TF51, EC 2.4.1.18
  Transfers a segment of a (1->4)-alpha-D-glucan chain to a primary hydroxy group in a similar glucan chain.
  Function: Catalyzes the formation of the alpha-1,6-glucosidic linkages in glycogen by scission of a 1,4-alpha-linked oligosaccharide from growing alpha-1,4-glucan chains and the subsequent attachment of the oligosaccharide to the alpha-1,6 position.
  Evidence for the pathway: by sequence model
Member: Glucose-1-phosphate adenylyltransferase, gene glgC (KPN78578_37590), UniProt A6TF49, EC 2.7.7.27
  alpha-D-glucose 1-phosphate + ATP + H(+) = ADP-alpha-D-glucose + diphosphate [RHEA:12120]
  Regulation: Allosterically activated by fructose-1,6-bisphosphate (F16BP) and inhibited by AMP.
  Evidence for the pathway: by sequence model
